Pathway figure: Schematic representation of light-evoked impacts on ethylene biosynthetic pathway
Paper: Shedding light on ethylene metabolism in higher plants. Maria A. Rodrigues, et al. Front Plant Sci. 2014;5:665. PMC4249713, F2

Caption: Schematic representation of light-evoked impacts on ethylene biosynthetic pathway. (1) Light irradiation negatively impacts the conversion of methionine (Met) to S-adenosyl methionine (SAM). (2) Light also affects the transcription of particular 1-aminocyclopropane 1-carboxylic acid (ACC) synthases (ACS), responsible for converting SAM into ACC. In Arabidopsis, whereas ACS2 gene transcription is negatively controlled by PHYBPfr, ACS8/4 gene transcription is stimulated by PIF5, and, accordingly, PIF5 protein stability is negatively influenced by active phytochrome B (PHYBPfr). (3) Light is also known to inhibit the transcription and activity of ACC oxidase (ACO), whose activity converts ACC into ethylene. (4) PHYBPfr also stimulates the conversion of ACC into the non-volatile ACC metabolite 1-malonyl aminocyclopropane-1-carboxylic acid (MACC) via MACC transferase (MACCT). Biosynthetic enzymes and metabolic substrates or products are represented with green and blue ovals, respectively. Light-dependent transcriptional control of particular ACS genes is highlighted by the gray area of the figure.
